N(7)-methylguanine-tRNA biosynthesis in Caenorhabditis elegans

Class: tRNA modification

Member: tRNA (guanine-N(7)-)-methyltransferase, gene metl-1, UniProt Q23126, EC 2.1.1.33
  guanosine(46) in tRNA + S-adenosyl-L-methionine = N(7)-methylguanosine(46) in tRNA + S-adenosyl-L-homocysteine [RHEA:42708]
  Location: Nucleus
  Function: Catalyzes the formation of N(7)-methylguanine at position 46 (m7G46) in tRNA.
  Evidence for the pathway: by sequence model
Member: tRNA (guanine-N(7)-)-methyltransferase non-catalytic subunit, gene wdr-4, UniProt Q23232
  Location: Nucleus
  Function: Required for the formation of N(7)-methylguanine at position 46 (m7G46) in tRNA. In the complex, it is required to stabilize and induce conformational changes of the catalytic subunit.
  Evidence for the pathway: by sequence model
